apicularen A
Mus musculus, Comparative Toxicogenomics Database, MeSH C117813

Apicularen A results in increased activity of protein:
- Jun (PMID 15561798)

Apicularen A results in decreased expression of protein:
- Nfkbia (PMID 15561798)

Apicularen A results in increased expression of mRNA:
- Nos2 (PMID 15561798)

Apicularen A results in increased expression of protein:
- Nos2 (PMID 15561798)

Interactions in context:
- apicularen A results in increased phosphorylation of and results in increased expression of MAPK8 protein (PMID 15561798)
